Reaction: Demecolcine <=> Deacetylcolchicine
KEGG reaction R08452

Equation
Demecolcine <=> Deacetylcolchicine

Compounds
Demecolcine (C11250, C21H25NO5)
Deacetylcolchicine (C16712, C20H23NO5)

Substrate-product pairs
Demecolcine / Deacetylcolchicine (RC02262)

Pathways
Isoquinoline alkaloid biosynthesis (map00950)
Biosynthesis of secondary metabolites (map01110)

Comment
incomplete reaction
